Regulon: SCO1410 regulon
Species: Streptomyces scabiei 87.22
Database: RegPrecise 3
Regulator family: GntR/Others
Regulator locus tag: SCAB_76011
Regulog: SCO1410 - Streptomycetaceae
Regulator type: Transcription factor
Size: 6 genes in 2 operons
Method: comparative genomics reconstruction; positions are relative to the first gene's start codon

Regulated operons:
Operon SCO1410
  Site: GATCGTTGAACGATC at -64 (score 5.7)
  SCO1410 (SCAB_76011): Transcriptional regulator, GntR family
Operon COG2814-COG4336-COG1540-alhA-alhB
  Site: GATCGTTCAACGATC at -126 (score 5.7)
  COG2814 (SCAB_76001): Major facilitator superfamily transporter
  COG4336 (SCAB_75991): hypothetical protein possibly connected to lactam utilization and allophanate hydrolase
  COG1540 (SCAB_75981): Uncharacterized proteins, homologs of lactam utilization protein B
  alhA (SCAB_75971): Putative allophanate hydrolase 2, subunit 1 (EC 3.5.1.54)
  alhB (SCAB_75961): Putative allophanate hydrolase 2, subunit 2 (EC 3.5.1.54)
